A KEGG ortholog group

[Functional classification]
* KEGG Orthology (KO) > Not Included in Pathway or Brite > Unclassified: genetic information processing > Viral proteins

This ortholog is Mimiviridae putative ATP-dependent RNA helicase.
KEGG ortholog K26910
